Organism: Homo sapiens
Source: PhosphoSitePlus regulatory sites

Modified sites with a known effect (1):
- Y202 phosphorylation: GHTSNNIyEAVKYSE | domain Radical_SAM | process: carcinogenesis, induced; cell growth, induced; transcription, induced | PMID 31341009

Protein: ELP3 (elongator acetyltransferase complex subunit 3)
Protein type: ACETYLTRANSFERASE; Acetyltransferase; EC 2.3.1.48
UniProt: Q9H9T3
